Organism: Rhodococcus opacus (strain B4)

Member: Phosphoenolpyruvate guanylyltransferase, gene fbiD (ROP_65550), UniProt C1B2N5, EC 2.7.7.105
  phosphoenolpyruvate + GTP + H(+) = enolpyruvoyl-2-diphospho-5'-guanosine + diphosphate [RHEA:30519]
  Function: Guanylyltransferase that catalyzes the activation of phosphoenolpyruvate (PEP) as enolpyruvoyl-2-diphospho-5'-guanosine, via the condensation of PEP with GTP. It is involved in the biosynthesis of coenzyme F420, a hydride carrier cofactor.
  Evidence for the pathway: by sequence model

Pathway: coenzyme F420 biosynthesis (cofactor biosynthesis) in Rhodococcus opacus (strain B4).
